Putrescine biosynthesis via agmatine pathway in Halalkalibacterium halodurans (strain ATCC BAA-125 / DSM 18197 / FERM 7344 / JCM 9153 / C-125) (Bacillus halodurans)

Class: Amine and polyamine biosynthesis

Sub-pathway: putrescine from agmatine
Step 1 of 1: Agmatinase, gene speB (BH3810), UniProt Q9K6B9, EC 3.5.3.11
  agmatine + H2O = urea + putrescine [RHEA:13929]
  Cofactors: Mn(2+)
  Function: Catalyzes the formation of putrescine from agmatine.
